Text mining of the figure suggests these Homo sapiens genes: ALG13, ALG6, ALG11, ALG10, GANAB, ALG1, MOGS, ALG3, DPAGT1, MGAT3, PRKCSH, MGAT4C, MAN1B1, GNPTAB, GNPTG, MGAT2, NAGPA

Caption: A schematic illustration of the N-linked glycan pathway with the relevant glycosylation enzymes is shown. Synthetic pathways for Glc2Man9GlcNAc2-dolichol precursor, high-mannose, hybrid and complex oligosaccharides are indicated. The multicomponent oligosaccharyltransferase (OST) is represented by STT3A and STT3B (purple), the genes that encode for the catalytic subunits. The size of the circles (nodes) represents the total number of miRNA binding sites (both conserved and non-conserved) predicted within the 3′UTR of the indicated glycogenes (see Methods for details, scale shown in inset). Color of circle corresponds to the enzyme class (see inset legend). Where multiple isoforms of the same glycogene exist, the isoform is indicated within the circle). Linkages between the nodes illustrate the various paths of the biosynthetic pathway and the resulting glycan structures are shown in the grey boxes. “Highly regulated” glycogenes are denoted with an asterisk (*).
Paper: Insights into MiRNA Regulation of the Human Glycome. Brian T. Kasper, et al. Biochem Biophys Res Commun. ;445(4):774-779. PMC4015186, F1
Pathway figure: MiRNA Regulation of the Human Glycome
